avenasterol (cpd24468) in ModelSEED biochemistry

formula C29H48O, charge 0, mass 412.0; SMILES C/C=C(/CC[C@@H](C)[C@H]1CC[C@H]2C3=CC[C@H]4C[C@@H](O)CC[C@]4(C)[C@H]3CC[C@]12C)C(C)C; InChIKey MCWVPSBQQXUCTB-OQTIOYDCSA-N

MetaCyc CPD-4125

Formed in:
- NADPH + H+ + 5alpha-stigmasta-7,Z-24(28)-dien-3-one <=> NADP + avenasterol (rxn22250, EC 1.1.1.-)
- H+ + 24-Ethylidene lophenol + Demethylated-methyl-acceptors <=> avenasterol + Methylated-methyl-acceptors (rxn23899, EC 2.1.1.-)
Consumed in:
- avenasterol => 2 H+ + 5-Dehydroavenasterol (rxn23901, EC 1.3.3.-)
- O2 + 2 H+ + avenasterol + 2 FERROCYTOCHROME-B5 <=> 2 H2O + 5-Dehydroavenasterol + 2 FERRICYTOCHROME-B5 (rxn48457)